Reaction: Aspartate 4-semialdehyde + pyruvate = (S)-2,3-dihydrodipicolinate + 2 H2O
Not balanced or not checked.

The same reaction in each source database:
- SABIO-RK: Pyruvate + Aspartate 4-semialdehyde = 2 H2O + L-2,3-Dihydrodipicolinate

Names: 4-hydroxy-tetrahydrodipicolinate synthase
EC numbers: 4.3.3.7 (4-hydroxy-tetrahydrodipicolinate synthase)
Source identifiers: SABIO-RK 12754
MetaNetX MNXR131489
